Transport systems of one family in the Transporter Classification Database (Recognized transporters of unknown biochemical mechanism).

The 185 aa, 4 putative TMS K+ uptake protein, FkuBBacteriaFkuB of Vibrio alginolyticus (P52059)
  Substrates: potassium(1+)
  Protein: P52059 - Uncharacterized protein in proC 3'region - Vibrio alginolyticus - 4 TMS - Cell membrane / Multi-pass membrane protein
  PMIDs: 8982386

The 188 aa, 4 putative TMS YggT protein of unknown functionBacteriaYggT of E. coli (P64564)
  Protein: yggT (P64564) - Uncharacterized protein YggT - Escherichia coli (strain K12) - 4 TMS - Cell membrane / Multi-pass membrane protein
  PMIDs: 9278503, 16738553

The 87 aa 2 putative TMS YlmG protein of unknown functionBacteriaYlmG of Bacillus anthracis (gi #49180675)
  Protein: Q81WE1 - YlmG - Bacillus anthracis - 2 TMS - Membrane / Multi-pass membrane protein
  PMIDs: 12721629

YggT family member of 181 aas
  Example: YggT homologue of Galdieria sulphuraria [Red Algae]
  Substrates: potassium(1+)
  Protein: Gasu_34020 (M2WYR6) - YggT family protein - Galdieria sulphuraria (Red alga) - 2 TMS

YggT family protein of 157 aas
  Example: YggT homologue of Galdieria sulphuraria [Algae]
  Substrates: potassium(1+)
  Protein: Gasu_39520 (M2WX31) - YggT family protein - Galdieria sulphuraria (Red alga) - 3 TMS

Uncharacterized protein of 193 aas and 4 TMSs.
  Example: UP of Treponema pedis [Spirochaetes]
  Protein: S6A3A3 - Uncharacterized protein - Treponema pedis str. T A4 - 4 TMS

The 992 aa 6-8 putative TMS protein (PfamPF04610 family), TrbL
  Example: TrbL of Wolbachia endosymbiont of Drosophila melanogaster (gi #42410430) [Bacteria]
  Protein: Q73GS7 - TrbL aka WD_0855 - Wolbachia pipientis wMel - 7 TMS - Membrane / Multi-pass membrane protein
  PMIDs: 15024419

This is The YggT or Fanciful K+ Uptake-B (FkuB; YggT) Family (TC 9.A.4).